Pathway figure: Lab Review: Molecular Dissection of The Signal Transduction Pathways Associated with PTEN Deletion-Induced Optic Nerve Regeneration
Paper: Lab Review: Molecular Dissection of The Signal Transduction Pathways Associated with PTEN Deletion-Induced Optic Nerve Regeneration. Haoliang HUANG, et al. Restor Neurol Neurosci. ;37(6):545-552. PMC6938454, F1
Candidate Homo sapiens genes, from OCR of the figure and alias matching: PTEN, PDK1, TSC2, TSC1, GSK3B
Candidate Mus musculus genes, from OCR of the figure and alias matching: Pten, Pdk1, Tsc2, Tsc1, Gsk3b

Caption: AKT is positively regulated by the PI3K/PDK1 pathway through phosphorylation of T308, and negatively regulated by the PI3K/mTORC2 pathway through phosphorylation of S473; its subsequent actions include at least partial regulation of GSK3β phosphorylation/inhibition. Both AKT downstream effectors, activation of mTORC1 and phosphorylation/inhibition of GSK3β, synergistically promote axon regeneration; inhibition of GSK3β alone is also sufficient for axon regeneration, at least partially through eIF2Bε. The activation of mTORC1 and its substrates 4E-BP and S6K is necessary but not sufficient for potent axon regeneration. Feedback inhibition from mTORC1 and S6K1 keeps AKT activation after PTEN deletion to a minimum. The question mark represents unknown effectors downstream of PTEN that are AKT-independent and sufficient to initiate CNS axon regeneration, and which potentially interact with the translational targets of mTORC1 to promote potent axon regeneration. Green color-coated molecules are pro-axon regeneration and black color-coated molecules are anti-axon regeneration.
